Genome Sequence and Analysis of the Oral Bacterium Fusobacterium nucleatum Strain ATCC 25586
Genome Sequence and Analysis of the Oral Bacterium Fusobacterium nucleatum Strain ATCC 25586. Vinayak Kapatral, et al. J Bacteriol. 2002 Apr;184(7):2005-2018. PMC134920, F3a

An overview of amino acid synthesis (A) and degradation (B) in F. nucleatum. Orange, brick red, or gold boxes indicate that the pathway is present. A gray box indicates a missing pathway, and the striped box indicates that a few candidates of the pathway are present.
